Pathway figure: Bile acid metabolism and signaling in liver disease and therapy
Paper: Bile acid metabolism and signaling in liver disease and therapy. John Y. L. Chiang. Liver Res. 2017 Jun;1(1):3-9. PMC5663306, F1
Candidate Homo sapiens genes, from OCR of the figure and alias matching: CYP27A1, CYP7A1, CYP7B1, CYP8B1, MICE

Caption: Two bile acid synthesis pathways are involved in the conversion of cholesterol to bile acids in the liver. The classic pathway is initiated by cholesterol 7α-hydroxylase (CYP7A1), and the alternative pathway is initiated by steroid 27-hydroxylase (CYP27A1). 3β-hydroxysteroid dehydrogenase (3β-HSD) converts 7α-hydroxycholesterol to 7α-hydroxy-4-cholesten-3-one (C4). Serum C4 level has been used as a marker for the rate of bile acid synthesis. Sterol 12-hydroxylase (CYP8B1) is a branch enzyme that synthesizes cholic acid (CA). Without 12α-hydroxylation, chenodeoxycholic acid (CDCA) is synthesized. Mitochondrial CYP27A1 catalyzes oxidation of the steroid side chain, and the peroxisomal β-oxidation reaction cleaves a 3C unit to form C24 cholestenoic acid, the backbone of most bile acids. CA and CDCA are the two primary bile acids synthesized in human liver. In mice, CDCA is converted to α- and β-muricholic acids (α-MCA and β-MCA, respectively). Bile acids are immediately conjugated to the amino acids taurine or glycine (TCA or TCDCA, respectively) for secretion into bile. In the ileum, TCA and TCDCA are deconjugated by bacterial bile salt hydrolase (BSH) activity, and the 7α-hydroxyl group is removed by bacterial 7α-dehydroxylase activity to form deoxycholic acid (DCA) and lithocholic acid (LCA), respectively. Bile acids (TCA, TDCA, TCDCA, Tα-MCA, and Tβ-MCA) are re-conjugated and circulated back to the liver. LCA is secreted into feces, and a small amount is circulated to the liver, conjugated to sulfite, and secreted into urine.
